MNXR204831: reaction in the MetaNetX namespace

Reaction: 5-phospho-alpha-D-ribose 1-diphosphate (MNXM1104453) + 5-fluorouracil (MNXM1368741) + 2 H(+) (MNXM1) = diphosphate (MNXM11) + 5-Fluorouridine monophosphate (MNXM1560294)
Mass and charge balanced.
Compounds:
- 5-phospho-alpha-D-ribose 1-diphosphate (MNXM1104453; chebi:58017), C5H8O14P3, charge -5, SMILES O=P([O-])([O-])OC[C@H]1O[C@H](OP(=O)([O-])OP(=O)([O-])[O-])[C@H](O)[C@@H]1O
- 5-fluorouracil (MNXM1368741; chebi:46345), C4H3FN2O2, charge 0, SMILES O=C1NC=C(F)C(=O)N1
- H(+) (MNXM1; mnx:PROTON), H, charge 1, SMILES [H+]
- diphosphate (MNXM11; chebi:33019), HO7P2, charge -3, SMILES [H]OP(=O)([O-])OP(=O)([O-])[O-]
- 5-Fluorouridine monophosphate (MNXM1560294; vmhM:5furimp), C9H12FN2O9P, charge 0, SMILES O=C1N=C(O)C(F)=CN1[C@H]1O[C@@H](COP(=O)(O)O)[C@H](O)[C@@H]1O

The same reaction in each source database:
- VMH FUMNPRT: h + 5-Fluorouracil + 5-Phospho-alpha-D-ribose 1-diphosphate => Diphosphate + 5-Fluorouridine monophosphate
